Organism: Dictyostelium discoideum (Social amoeba)

Sub-pathway: L-alanine and anthranilate from L-kynurenine
Step 1 of 1: Kynureninase, gene kynu, UniProt Q54Q04, EC 3.7.1.3
  L-kynurenine + H2O = anthranilate + L-alanine + H(+) [RHEA:16813]
  3-hydroxy-L-kynurenine + H2O = 3-hydroxyanthranilate + L-alanine + H(+) [RHEA:25143]
  Cofactors: pyridoxal 5'-phosphate
  Location: Cytoplasm
  Function: Catalyzes the cleavage of L-kynurenine (L-Kyn) and L-3-hydroxykynurenine (L-3OHKyn) into anthranilic acid (AA) and 3-hydroxyanthranilic acid (3-OHAA), respectively.
  Evidence for the pathway: by sequence model

Sub-pathway: kynurenate from L-kynurenine
Step 1 of 2: Kynurenine--oxoglutarate transaminase, gene ccbl, UniProt Q54KM6, EC 2.6.1.7, 4.4.1.13, 2.6.1.64
  L-kynurenine + 2-oxoglutarate = kynurenate + L-glutamate + H2O [RHEA:65560]
  3-phenylpyruvate + L-glutamine = 2-oxoglutaramate + L-phenylalanine [RHEA:17593]
  an S-substituted L-cysteine + H2O = a thiol + pyruvate + NH4(+) [RHEA:18121]
  Cofactors: pyridoxal 5'-phosphate
  Location: Cytoplasm

Pathway: L-kynurenine degradation (amino-acid degradation) in Dictyostelium discoideum (Social amoeba).
